Pathway figure: Cholecystokinin, alcohol, and bile acids activate the ER to release stored Ca2+ via the InsP3 receptor pathway
Paper: A narrative review of acute pancreatitis and its diagnosis, pathogenetic mechanism, and management. Zhi Zheng, et al. Ann Transl Med. 2021 Jan;9(1):69. PMC7859757, F1

Caption: (a) Cholecystokinin, alcohol, and bile acids activate the ER to release stored Ca2+ via the InsP3 receptor pathway. ORAI1 promotes Ca2+ to enter the cell from the extracellular space, further increasing the Ca2+ overload. (b) Sustained Ca2+ overload increases the permeability of MPTP, which determines the sensitivity of cyclophilin D. (c) Change in the membrane potential, leading to ATP depletion and cell necrosis. (d) ATP depletion damages acinar cells by blocking SERCA and PMCA, which aggravates the intracellular Ca2+ overload. (e) Ca2+ overload can activate trypsinogen and inflammatory signaling pathways. (f) Ca2+ overload can also cause mitochondrial dysfunction, leading to impaired autophagy. ER, endoplasmic reticulum; Ca2+, calcium; MPTP, mitochondrial permeability transition pores; ATP, adenosine triphosphate; SERCA, smooth ER Ca2+ channels; PMCA, plasma membrane Ca2+ channels.
